An enzyme

The enzyme described above: Deleted entry
EC 1.12.99.5
Class: Oxidoreductases > Acting on hydrogen as donor > With unknown physiological acceptors

[Comment]
- Deleted entry: 3,4-dihydroxyquinoline 2,4-dioxygenase. Identical to EC 1.13.11.47, 3-hydroxy-4-oxoquinoline 2,4-dioxygenase

[History]
- EC 1.12.99.5 created 1999, deleted 2001
